Action of ghrelin in pituitary somatotrophs
The Complex World of Regulation of Pituitary Growth Hormone Secretion: The Role of Ghrelin, Klotho, and Nesfatins in It. Jesús Devesa. Front Endocrinol (Lausanne). 2021;12:636403. PMC7991839, F5

Mechanism of action of ghrelin in pituitary somatotrophs. After binding to a G-protein-coupled receptor (GPR) and activating it, the signaling pathways involve stimulation of phospholipase C (PLC) activity. This activation leads to the formation of inositol 1,4,5 triphosphate (IP3) and diacylglycerol (DAG) (blue arrows). Both IP3 and DAG induce an increase in cytosolic calcium that allows GH release (yellow arrow), although activation of NOS/NO pathway is also required. In addition, the effect of ghrelin includes the activation of the transcription of the Na+ channel gene that leads to the expression of two isoforms of Na+: NAV1.1 and NAV1.2.
